Kif3b: innate immunity interactions
Curated in InnateDB. Organism: Mus musculus.

Stat4 interacts with Kif3b (transcriptional regulation; Kif3b dna). chromatin immunoprecipitation array, CD4-positive helper T cell, PMID 19710469